MAP2K3: pathway-derived functional interactions
Reactome functional interaction network. Organism: Homo sapiens.

- MAP2K3 acts on [activation, catalysis] MAPK11, MAPK14.
- MAP2K3 acts on [activation] MAPK12, MAPK13.
- MAP2K3 acts on [catalysis] MAPKAPK2, MAPKAPK3, MAPKAPK5.
- MAP2K3 is acted on by [activation, catalysis] MAP3K5, MAP3K7, TAB1, TAB2, TRAF6.
- MAP2K3 is acted on by [activation] BRAF, CALM3, CAMK2B, CDC42, CXCL10, CXCL11, CXCL9, CXCR3, GADD45B, GADD45G, MAP3K1, MAP3K10, PAK1, PF4, PKN1, RIPK1, TAOK1, TAOK2, TAOK3, TNF, TNFRSF1A, TRADD, TRAF2.
- MAP2K3 is acted on by [catalysis] IKBKG, IRAK1, IRAK2, NOD1, NOD2, RIPK2, TAB3, UBE2N, UBE2V1.
- MAP2K3 is acted on by [expression control] FOS, FOSL2.
- MAP2K3 is functionally linked, without direction, to [same complex, shared input] CCM2, MAP3K3, RAC1.